# EHMT2 (euchromatic histone lysine methyltransferase 2)

Organism: Homo sapiens
Source: CollecTRI2
Regulator class: candidate transcription cofactor
Content: signed links from curated resources and from text mining of abstracts (ExTRI2); counts in brackets are statements of an increase or a decrease

Activated targets (75):
- AFP (alpha fetoprotein): ExTRI2; PMID 26765460
- AKT1 (AKT serine/threonine kinase 1): ExTRI2 (2 up, 1 down); PMID 29101051, 31599405, 30833420
- ANG (angiogenin): ExTRI2; PMID 28977928
- BCL2 (BCL2 apoptosis regulator): ExTRI2; PMID 31434093
- CA9 (carbonic anhydrase 9): ExTRI2; PMID 26305601
- CBX5 (chromobox 5): ExTRI2; PMID 30348169
- CCNA2 (cyclin A2): ExTRI2; PMID 33330479
- CCNB1 (cyclin B1): ExTRI2; PMID 33330479
- CD274 (CD274 molecule): ExTRI2; PMID 36971192
- CD86 (CD86 molecule): ExTRI2; PMID 35722379
- CDH2 (cadherin 2): ExTRI2, IntAct; PMID 26028330, 33148527
- CDK1 (cyclin dependent kinase 1): ExTRI2; PMID 33330479
- CDK2 (cyclin dependent kinase 2): ExTRI2; PMID 33330479
- CDKN2A (cyclin dependent kinase inhibitor 2A): ExTRI2; PMID 22733434
- CSF2 (colony stimulating factor 2): ExTRI2; PMID 22389001
- CST7 (cystatin F): ExTRI2; PMID 22389001
- CXCL12 (C-X-C motif chemokine ligand 12): ExTRI2; PMID 22389001
- CXCL16 (C-X-C motif chemokine ligand 16): ExTRI2; PMID 28977928
- CYP24A1 (cytochrome P450 family 24 subfamily A member 1): ExTRI2; PMID 18083936, 37408241
- DUSP4 (dual specificity phosphatase 4): ExTRI2; PMID 7207676
- EDAR (ectodysplasin A receptor): ExTRI2; PMID 37739945
- EGR1 (early growth response 1): ExTRI2; PMID 25812847
- FGF10 (fibroblast growth factor 10): ExTRI2; PMID 28527696
- FGF3 (fibroblast growth factor 3): ExTRI2; PMID 28527696
- FN1 (fibronectin 1): ExTRI2; PMID 26444031
- FOXP3 (forkhead box P3): ExTRI2; PMID 30807094
- GATA4 (GATA binding protein 4): ExTRI2; PMID 32019948
- GCLC (glutamate-cysteine ligase catalytic subunit): ExTRI2; PMID 28265008
- GJA1 (gap junction protein alpha 1): ExTRI2; PMID 31746096
- GRIA2 (glutamate ionotropic receptor AMPA type subunit 2): ExTRI2; PMID 29982412
- GRM8 (glutamate metabotropic receptor 8): ExTRI2 (2 up, 0 down); PMID 29982412
- GSK3B (glycogen synthase kinase 3 beta): ExTRI2; PMID 29101051
- HAMP (hepcidin antimicrobial peptide): ExTRI2; PMID 30250199
- HES1 (hes family bHLH transcription factor 1): ExTRI2; PMID 32015216
- HMGA1 (high mobility group AT-hook 1): ExTRI2; PMID 29101051
- ICAM1 (intercellular adhesion molecule 1): ExTRI2; PMID 28327608
- INSR (insulin receptor): ExTRI2; PMID 29101051
- IRS2 (insulin receptor substrate 2): ExTRI2; PMID 37253782
- ITGB3 (integrin subunit beta 3): ExTRI2 (3 up, 0 down); PMID 29449539
- KCNA4 (potassium voltage-gated channel subfamily A member 4): ExTRI2; PMID 31497620
- KDM6A (lysine demethylase 6A): ExTRI2; PMID 27339988
- KMT2A (lysine methyltransferase 2A): ExTRI2; PMID 37788669
- MCL1 (MCL1 apoptosis regulator, BCL2 family member): ExTRI2; PMID 31434093
- MKX (mohawk homeobox): ExTRI2; PMID 25812847
- MME (membrane metalloendopeptidase): ExTRI2; PMID 21559427
- MMP7 (matrix metallopeptidase 7): ExTRI2; PMID 34344448
- MMP9 (matrix metallopeptidase 9): ExTRI2; PMID 22389001
- MTOR (mechanistic target of rapamycin kinase): ExTRI2 (5 up, 4 down); PMID 31647887, 28007739, 31599405, 37086100, 30323973
- MYC (MYC proto-oncogene, bHLH transcription factor): ExTRI2 (5 up, 3 down); PMID 33330479, 34344448, 37302584, 30300580, 33938943, 25502336
- MYCN (MYCN proto-oncogene, bHLH transcription factor): ExTRI2; PMID 37781575
- MYH7 (myosin heavy chain 7): ExTRI2; PMID 31746096
- NKX2-5 (NK2 homeobox 5): ExTRI2; PMID 32019948
- NOL3 (nucleolar protein 3): ExTRI2; PMID 29982412
- NOS2 (nitric oxide synthase 2): ExTRI2; PMID 35722379
- NOTCH1 (notch receptor 1): ExTRI2; PMID 32015216
- NPPA (natriuretic peptide A): ExTRI2; PMID 31746096
- PDLIM1 (PDZ and LIM domain 1): ExTRI2; PMID 38059880
- PHF19 (PHD finger protein 19): ExTRI2; PMID 26688070
- PHGDH (phosphoglycerate dehydrogenase): ExTRI2 (3 up, 0 down); PMID 35619118
- PRDM9 (PR/SET domain 9): ExTRI2; PMID 37042626
- PTK2 (protein tyrosine kinase 2): ExTRI2 (3 up, 0 down); PMID 33298547
- RBPJ (recombination signal binding protein for immunoglobulin kappa J region): ExTRI2; PMID 28455378
- RUNX2 (RUNX family transcription factor 2): ExTRI2 (4 up, 0 down); PMID 32344102, 22389001, 38172016
- SCX (scleraxis bHLH transcription factor): ExTRI2; PMID 25812847
- SESN2 (sestrin 2): ExTRI2; PMID 35710782
- SIX1 (SIX homeobox 1): ExTRI2; PMID 25812847
- TARDBP (TAR DNA binding protein): ExTRI2; PMID 36062323
- TFF1 (trefoil factor 1): ExTRI2 (2 up, 0 down); PMID 21984853, 22543272
- TMPRSS2 (transmembrane serine protease 2): ExTRI2; PMID 26751641
- TNMD (tenomodulin): ExTRI2; PMID 25812847
- TP53 (tumor protein p53): ExTRI2 (3 up, 1 down); PMID 32889036, 27452519, 20118233
- UTY (ubiquitously transcribed tetratricopeptide repeat containing, Y-linked): ExTRI2; PMID 27339988
- VDR (vitamin D receptor): ExTRI2; PMID 24671081
- VIM (vimentin): ExTRI2; PMID 33148527, 29337058
- WNT10A (Wnt family member 10A): ExTRI2 (2 up, 0 down); PMID 23178591

Repressed targets (177):
- TWIST2: ExTRI2; PMID 28644763
- ERP29: ExTRI2 (0 up, 3 down); PMID 36825520
- PROM1: ExTRI2 (0 up, 3 down); PMID 24833465
- NEDD4: ExTRI2; PMID 26888924
- RRAGC: ExTRI2; PMID 32684241
- POU5F1: ExTRI2 (0 up, 5 down); PMID 16415856, 20376339, 22704517, 18535151, 18953337, 25478012
- TH: ExTRI2 (0 up, 2 down); PMID 27562335
- EPCAM: ExTRI2 (0 up, 2 down); PMID 20940408
- GMFB: ExTRI2 (0 up, 2 down); PMID 37307824
- KL: ExTRI2 (1 up, 5 down); PMID 26444031, 30762931
- HEPH: ExTRI2 (0 up, 6 down); PMID 28819251, 32709895
- IL2RA (interleukin 2 receptor subunit alpha): ExTRI2; PMID 24120360
- IL17A: ExTRI2; PMID 27317259
- TNFAIP1 (TNF alpha induced protein 1): ExTRI2; PMID 34972816
- BDNF: ExTRI2 (0 up, 6 down); PMID 35439934, 28665013, 34672892, 24990928, 25966950
- SLC7A2: ExTRI2 (0 up, 2 down); PMID 34108444
- NDRG2: ExTRI2; PMID 36109561
- RAC1: ExTRI2 (1 up, 2 down); PMID 30833420, 30143782
- WNT7B: ExTRI2; PMID 33432928
- USP37 (ubiquitin specific peptidase 37): ExTRI2 (0 up, 3 down); PMID 28483947
- CYP2B6: ExTRI2; PMID 33077425
- PTEN: ExTRI2 (0 up, 2 down); PMID 30833420, 29374157, 31110221
- NFASC: ExTRI2 (0 up, 2 down); PMID 36109561
- PHOX2B: ExTRI2; PMID 38167468
- NTRK3: ExTRI2; PMID 19061646
- MLIP: ExTRI2; PMID 27229136
- NR1I2: ExTRI2; PMID 33077425
- CNR1: ExTRI2 (1 up, 3 down); PMID 32024693
- HMOX1: ExTRI2 (2 up, 1 down); PMID 37529171, 32293500
- CASP1 (caspase 1): ExTRI2 (0 up, 4 down); PMID 28383547
- SOCS1 (suppressor of cytokine signaling 1): ExTRI2 (0 up, 3 down); PMID 24018353
- IL1B (interleukin 1 beta): ExTRI2; PMID 19690169
- DKK1: ExTRI2 (2 up, 2 down); PMID 33252038, 32269030
- PARVB: ExTRI2 (0 up, 2 down); PMID 36109561
- MEF2C: ExTRI2 (1 up, 1 down); PMID 27667720, 31746096
- OSTN: ExTRI2; PMID 32994276
- MAP1LC3B: ExTRI2 (0 up, 3 down); PMID 23918802, 33980998, 27934912, 33589432, 29928350
- HIF1A (hypoxia inducible factor 1 subunit alpha): ExTRI2 (0 up, 2 down); PMID 27417236, 29860315
- MYOG: ExTRI2; PMID 23087213
- CCDC8: ExTRI2; PMID 34140780
- CYP2C19: ExTRI2; PMID 33077425
- XBP1: ExTRI2 (0 up, 2 down); PMID 35883846
- PGR (progesterone receptor): ExTRI2; PMID 22543272
- IGFBP3 (insulin like growth factor binding protein 3): ExTRI2; PMID 35858845
- JAK2: ExTRI2 (0 up, 4 down); PMID 22801367
- PRDM14 (PR/SET domain 14): ExTRI2; PMID 28457889
- FH: ExTRI2; PMID 27302170
- ERBB3: ExTRI2 (3 up, 1 down); PMID 31619200
- IL6: ExTRI2 (0 up, 2 down); PMID 31434493, 29553088
- FLCN: ExTRI2; PMID 32537432
- MAT2A: ExTRI2; PMID 25900080
- CASP3: ExTRI2 (0 up, 2 down); PMID 25634693, 23466651
- RB1 (RB transcriptional corepressor 1): ExTRI2; PMID 27229136
- EPAS1: ExTRI2; PMID 36109561
- MYH6: ExTRI2 (0 up, 4 down); PMID 26952936
- TP73: ExTRI2 (1 up, 1 down); PMID 32889036
- IRF4: ExTRI2 (0 up, 2 down); PMID 35383125, 33436557
- RUNX3: ExTRI2, TRRUST (2 up, 4 down); PMID 18850007, 36109561, 33116296
- GATA2: ExTRI2; PMID 28630300
- MPO: ExTRI2 (0 up, 2 down); PMID 27752292, 35383125
- ATG7 (autophagy related 7): ExTRI2; PMID 36690274
- MDM4 (MDM4 regulator of p53): ExTRI2; PMID 32889036
- DLX5: ExTRI2 (1 up, 2 down); PMID 34409024
- FBP1 (fructose-bisphosphatase 1): ExTRI2; PMID 31497345, 23453623
- TESC: ExTRI2; PMID 35173149, 26169368
- SQSTM1: ExTRI2 (0 up, 2 down); PMID 32174799
- BMAL1: ExTRI2; PMID 28630300
- KDM7A: ExTRI2; PMID 26688070
- MMP13: ExTRI2; PMID 22389001
- DIRAS3: ExTRI2; PMID 27685841
- SPINK5: ExTRI2 (0 up, 4 down); PMID 34336110, 37071303
- WIPI1: ExTRI2; PMID 23918802, 27934912
- CEBPA: ExTRI2 (0 up, 6 down); PMID 24732798, 23512806, 31829168, 19029947
- OXT: ExTRI2; PMID 25863961
- CXCL10: ExTRI2 (0 up, 7 down); PMID 29053336, 31805036, 20404089, 36387055, 35131874
- ERBB2: ExTRI2; PMID 23814024
- PPARG: ExTRI2 (0 up, 7 down); PMID 23178591, 23512806
- VCAM1 (vascular cell adhesion molecule 1): ExTRI2; PMID 28327608
- MTA3: ExTRI2; PMID 26028330
- BCL2L11 (BCL2 like 11): ExTRI2; PMID 32477831
- SIAH1: ExTRI2, TRRUST (0 up, 3 down); PMID 21847359
- RNASEH1 (ribonuclease H1): ExTRI2 (1 up, 1 down); PMID 37388553
- SOX2 (SRY-box transcription factor 2): ExTRI2 (2 up, 2 down); PMID 24833465, 26492085
- OGN: ExTRI2; PMID 28630300
- CCL5: ExTRI2; PMID 31805036
- LATS2: ExTRI2 (0 up, 2 down); PMID 31990985
- SERPINB5: ExTRI2; PMID 16799634
- CES1: ExTRI2 (0 up, 2 down); PMID 37042626
- VEGFA: ExTRI2; PMID 25414343, 22689881
- CBR1: ExTRI2 (0 up, 4 down); PMID 34880125
- TP53INP2: ExTRI2; PMID 23918802
- RELB: ExTRI2 (1 up, 1 down); PMID 32477831, 19690169
- PRTN3: ExTRI2; PMID 27752292
- SLC22A3: ExTRI2 (0 up, 2 down); PMID 18988810
- DCTN6: ExTRI2 (0 up, 2 down); PMID 30323973
- PDK4: ExTRI2 (1 up, 4 down); PMID 27217333
- CUX1: ExTRI2; PMID 15269344
- NFE2L2 (NFE2 like bZIP transcription factor 2): ExTRI2; PMID 34059615
- DHRS4L1: ExTRI2; PMID 22891334
- SOSTDC1: ExTRI2; PMID 30250199
- TFPI2: ExTRI2 (0 up, 3 down); PMID 18480470
- SOX9 (SRY-box transcription factor 9): ExTRI2; PMID 37386801
- CD4: ExTRI2; PMID 29720423
- CRHR1: ExTRI2 (1 up, 1 down); PMID 29780165
- ZNF189: ExTRI2; PMID 31427770
- DNMT1: ExTRI2 (2 up, 1 down); PMID 22880885
- MLH1: ExTRI2; PMID 36109561
- TWIST1: ExTRI2 (0 up, 3 down); PMID 28644763
- TBX1: ExTRI2 (0 up, 2 down); PMID 26089912, 28791052
- CASP8: ExTRI2; PMID 23466651
- CEBPB: ExTRI2; PMID 18647749
- OPRM1: ExTRI2 (2 up, 3 down); PMID 26917724, 27927796, 31497620
- SNRPN: ExTRI2; PMID 12586828, 30904443
- PIP (prolactin induced protein): ExTRI2; PMID 22389001
- BECN1: ExTRI2 (0 up, 7 down); PMID 31303967, 27174920, 32174799, 36690274, 33980998
- RHOA: ExTRI2; PMID 32402271
- FOXP1: ExTRI2; PMID 35722379
- CIITA: ExTRI2; PMID 28209712
- NEU1: ExTRI2; PMID 35354905
- BAX: ExTRI2; PMID 32889036
- CEACAM7: ExTRI2; PMID 28630300
- CYP7A1: ExTRI2; PMID 17145766
- KCNJ10 (potassium inwardly rectifying channel subfamily J member 10): ExTRI2; PMID 29115470
- CLU: ExTRI2; PMID 32537432
- OPRK1: ExTRI2 (1 up, 1 down); PMID 27927796, 31497620
- UHRF1: ExTRI2 (0 up, 3 down); PMID 25765655, 19056828
- AVP: ExTRI2; PMID 25863961
- NDRG1 (N-myc downstream regulated 1): ExTRI2 (0 up, 3 down); PMID 36109561, 31253870
- CDH10: ExTRI2 (0 up, 3 down); PMID 32292512
- BGLT3: ExTRI2; PMID 36635268
- COL1A1: ExTRI2 (0 up, 3 down); PMID 26192994
- HBB: ExTRI2, SIGNOR (3 up, 1 down); PMID 19822740, 26320100
- SIRT1: ExTRI2 (0 up, 4 down); PMID 34102281, 23583077
- ATF4: ExTRI2 (1 up, 2 down); PMID 35883846, 37302584
- KLRG1: ExTRI2; PMID 28630300
- FGF21: ExTRI2 (0 up, 9 down); PMID 23283977, 34517093
- KCNA2: ExTRI2 (1 up, 4 down); PMID 27874088, 31497620, 34383386
- PTGS2 (prostaglandin-endoperoxide synthase 2): ExTRI2 (0 up, 3 down); PMID 24652950
- APC: ExTRI2; PMID 34344448
- LGALS7: ExTRI2 (0 up, 3 down); PMID 38065340
- CDKN1A: ExTRI2, TRRUST (0 up, 5 down); PMID 16287849, 27229136, 37356504, 15269344, 19056828, 34249932
- FBXW7: ExTRI2 (0 up, 2 down); PMID 36971192
- PLK1: ExTRI2 (5 up, 1 down); PMID 29774081, 30854428
- BCL2L14: ExTRI2 (0 up, 4 down); PMID 33468997
- COL1A2: ExTRI2; PMID 24709079
- CCND1: ExTRI2 (1 up, 3 down); PMID 34344448, 34633777, 19010785
- XIST: ExTRI2; PMID 34168040
- PPARGC1A (PPARG coactivator 1 alpha): ExTRI2 (0 up, 3 down); PMID 31095524
- SOX6: ExTRI2; PMID 33931742
- HBG1 (hemoglobin subunit gamma 1): ExTRI2 (0 up, 3 down); PMID 26320100
- DDIT3: ExTRI2; PMID 29912608
- AMHR2: ExTRI2; PMID 32537432
- MYOD1: ExTRI2 (0 up, 3 down); PMID 26149774, 30867409, 22215600
- OPRD1 (opioid receptor delta 1): ExTRI2 (1 up, 1 down); PMID 27927796, 31497620
- SOX3 (SRY-box transcription factor 3): ExTRI2; PMID 37894405
- CDH1: ExTRI2 (0 up, 22 down); PMID 22406531, 31012192, 25613390, 25115793, 35641480, 25749385, 31271097, 31432592 and 7 more
- HHEX: ExTRI2; PMID 28630300
- SIX2: ExTRI2 (1 up, 1 down); PMID 23867747, 25812847
- BMF: ExTRI2; PMID 32477831
- MAPK8: ExTRI2; PMID 35516300
- TNF: ExTRI2 (0 up, 3 down); PMID 18809684, 33147463
- NDRG4: ExTRI2 (0 up, 2 down); PMID 36109561
- CXCL8: ExTRI2 (2 up, 4 down); PMID 28977928, 35640269, 27531902
- DHRS4L2: ExTRI2; PMID 22891334
- CDKN3: ExTRI2; PMID 15269344
- NR1I3: ExTRI2 (0 up, 2 down); PMID 33077425
- BMP5: ExTRI2 (0 up, 4 down); PMID 35054776
- CHAT: ExTRI2 (1 up, 1 down); PMID 36072299, 37402853
- IL24: ExTRI2 (0 up, 2 down); PMID 35149587
- MESP1: ExTRI2 (0 up, 2 down); PMID 26089912, 28791052
- PKM: ExTRI2; PMID 27417236
- NANOG: ExTRI2; PMID 22704517
- CD27: ExTRI2; PMID 24120360
- HDAC5: ExTRI2; PMID 27667720
- HECTD2: ExTRI2; PMID 34972816
- CXCL14: ExTRI2 (1 up, 1 down); PMID 31712428, 36064768
- ERO1A: ExTRI2 (0 up, 2 down); PMID 35347798

Targets with no sign in the literature, given a positive sign by the database's default rules (70):
- ACIN1 (apoptotic chromatin condensation inducer 1): ExTRI2; PMID 18438403
- ACTR6 (actin related protein 6): IntAct; PMID 26028330
- ALDH2 (aldehyde dehydrogenase 2 family member): ExTRI2; PMID 35477569
- APC2 (APC regulator of Wnt signaling pathway 2): ExTRI2; PMID 30348169
- ATF7IP (activating transcription factor 7 interacting protein): ExTRI2; PMID 30286792
- ATM (ATM serine/threonine kinase): ExTRI2; PMID 30022091
- AURKAIP1 (aurora kinase A interacting protein 1): IntAct; PMID 26028330
- BCAS3 (BCAS3 microtubule associated cell migration factor): IntAct; PMID 26028330
- BIRC5 (baculoviral IAP repeat containing 5): ExTRI2, TRRUST; PMID 17124180, 34798471
- BRCA1 (BRCA1 DNA repair associated): ExTRI2; PMID 19943104
- CCDC50 (coiled-coil domain containing 50): ExTRI2; PMID 34633777
- CCNB3 (cyclin B3): ExTRI2; PMID 35864958
- CD209 (CD209 molecule): ExTRI2; PMID 25843229
- CD5 (CD5 molecule): ExTRI2; PMID 34633777
- CD8A (CD8 subunit alpha): ExTRI2; PMID 24297179
- CDK9 (cyclin dependent kinase 9): ExTRI2; PMID 36896891
- CDYL (chromodomain Y like): ExTRI2; PMID 18438403
- CLDN1 (claudin 1): ExTRI2; PMID 29337058
- CTAG1A (cancer/testis antigen 1A): ExTRI2; PMID 23312906
- CTNNB1 (catenin beta 1): ExTRI2; PMID 35983994
- CXCL9 (C-X-C motif chemokine ligand 9): ExTRI2; PMID 36387055
- DDX5 (DEAD-box helicase 5): ExTRI2; PMID 36044855
- DHRS4 (dehydrogenase/reductase 4): ExTRI2; PMID 22891334
- DNMT3A (DNA methyltransferase 3 alpha): ExTRI2; PMID 22086334
- DUSP5 (dual specificity phosphatase 5): ExTRI2; PMID 25115793
- FOXO1 (forkhead box O1): ExTRI2; PMID 36044855, 30535125
- GFAP (glial fibrillary acidic protein): ExTRI2; PMID 27934912
- GRIN2B (glutamate ionotropic receptor NMDA type subunit 2B): ExTRI2; PMID 21814037
- GSTP1 (glutathione S-transferase pi 1): ExTRI2; PMID 31515511
- HCN4 (hyperpolarization activated cyclic nucleotide gated potassium channel 4): ExTRI2; PMID 36484369, 37643180
- HOXA1 (homeobox A1): ExTRI2; PMID 30376874
- HPGD (15-hydroxyprostaglandin dehydrogenase): ExTRI2; PMID 34880125
- HSPD1 (heat shock protein family D (Hsp60) member 1): ExTRI2; PMID 30365075
- IFNB1 (interferon beta 1): ExTRI2; PMID 14985713
- IGFBP4 (insulin like growth factor binding protein 4): ExTRI2; PMID 25071150
- IL23A (interleukin 23 subunit alpha): ExTRI2; PMID 29650963
- KMT2E (lysine methyltransferase 2E (inactive)): IntAct; PMID 26028330
- LIG1 (DNA ligase 1): ExTRI2; PMID 28803780
- LMO3 (LIM domain only 3): ExTRI2; PMID 25829251
- MAGEA10 (MAGE family member A10): ExTRI2; PMID 24205216
- MDC1 (mediator of DNA damage checkpoint 1): ExTRI2; PMID 30022091
- MEF2D (myocyte enhancer factor 2D): ExTRI2; PMID 24078251
- MIR122 (microRNA 122): ExTRI2; PMID 34069116
- MLC1 (modulator of VRAC current 1): ExTRI2; PMID 33121982
- MMP14 (matrix metallopeptidase 14): ExTRI2; PMID 28827574
- MMP3 (matrix metallopeptidase 3): ExTRI2; PMID 31434493
- NCOA3 (nuclear receptor coactivator 3): IntAct; PMID 26028330
- NOTCH4 (notch receptor 4): ExTRI2; PMID 25071150
- NPY (neuropeptide Y): ExTRI2; PMID 30590608
- NTRK1 (neurotrophic receptor tyrosine kinase 1): ExTRI2; PMID 37402853
- PCK1 (phosphoenolpyruvate carboxykinase 1): ExTRI2; PMID 25736587
- POLR1F (RNA polymerase I subunit F): IntAct; PMID 26028330
- PPP1R15A (protein phosphatase 1 regulatory subunit 15A): ExTRI2; PMID 25115793
- PSAT1 (phosphoserine aminotransferase 1): ExTRI2; PMID 32300099
- PYCARD (PYD and CARD domain containing): ExTRI2; PMID 31086376
- RAB21 (RAB21, member RAS oncogene family): ExTRI2; PMID 19745841
- RASSF8 (Ras association domain family member 8): ExTRI2; PMID 29467226
- RIGI (RNA sensor RIG-I): ExTRI2; PMID 28481620
- ROBO4 (roundabout guidance receptor 4): ExTRI2; PMID 25071150
- SLC38A4 (solute carrier family 38 member 4): ExTRI2; PMID 26576615
- SPRY4 (sprouty RTK signaling antagonist 4): ExTRI2; PMID 25115793
- SRY (sex determining region Y): ExTRI2; PMID 28949961
- TFPI (tissue factor pathway inhibitor): ExTRI2; PMID 25071150
- TNFRSF10B (TNF receptor superfamily member 10b): ExTRI2; PMID 29531826
- TUBB3 (tubulin beta 3 class III): ExTRI2; PMID 27934912
- VAPB (VAMP associated protein B and C): IntAct; PMID 26028330
- WIZ (WIZ zinc finger): ExTRI2; PMID 18438403, 19734436
- XIAP (X-linked inhibitor of apoptosis): ExTRI2; PMID 29531826
- ZEB2 (zinc finger E-box binding homeobox 2): ExTRI2; PMID 26028330
- ZNF217 (zinc finger protein 217): IntAct; PMID 26028330
